Pathway figure: p53 regulates carbohydrate metabolism during glucose starvation
Paper: Regulation of Cellular Metabolism and Hypoxia by p53. Timothy J. Humpton, et al. Cold Spring Harb Perspect Med. 2016 Jul;6(7):a026146. PMC4930918, Figure 2
Text mining of the figure suggests these Homo sapiens genes: TIGAR, F2, PDK2, SCO2, ME1, GLS2, ME2

Caption: p53 regulates carbohydrate metabolism during glucose starvation. During glucose starvation, p53 acts to promote mitochondrial respiration (blue arrows) through numerous mechanisms including enhanced pyruvate flux into the tricarboxylic acid (TCA) cycle, increased fatty acid oxidation (FAO), decreased TCA metabolite export, greater mitochondrial quality control, more robust electron transport chain activity, and utilization of glutamate as an alternative carbon source for respiration. p53 also limits glycolysis and suppresses undue nucleotide, amino acid, and fatty acid synthesis through many pathways. TIGAR, Tp53-induced glycolysis and apoptosis regulator; HKII, hexokinase II; G6PDH, glucose-6-phosphate dehydrogenase; PPP, pentose phosphate pathway; NADPH; nicotinamide adenine dinucleotide phosphate; PKA, protein kinase A; PGAM, phosphoglycerate mutase; FA, fatty acid; AA, amino acid; MIEAP, mitochondria-eating protein; FAO, fatty acid oxidation; AIF, apoptosis-inducing factor; ME, malic enzyme.
